Activation, estrogen receptor alpha leads to Decreased, release of kisspeptin from anteroventral periventricular nucleus (AVPV) neurons
Key event relationship 3646, AOP-Wiki
Upstream event: Activation, estrogen receptor alpha
Downstream event: Decreased, release of kisspeptin from anteroventral periventricular nucleus (AVPV) neurons

Taxa (evidence): mammals (high)
Life stages: Adult, reproductively mature (moderate), Juvenile (moderate)
Sex: Unspecific (high)

Part of:
- Activation, estrogen receptor alpha leads to prolonged estrus cycle via decreased kisspeptin release (AOP 609)

Description:
Estrogen receptor Alpha (ERa) is a nuclear transcription factor involved in regulation of many physiological processes in mammals and some other vertebrates. Binding by estrogen induces the transcription of target genes. Here we focus on the role of ERa in the hypothalamus- pituitary-gonadal (HPG) axis through activation of kisspeptin.
Kisspeptin is a key signalling neuropeptide hormone in mammals. Positive feedback for kisspeptin hormone production is due to increased levels of ligand binding to Estrogen Receptor Alpha (ERa) receptors in neurons from the anteroventral periventricular nucleus (AVPV) region of the hypothalamus, while negative feedback for kisspeptin hormone production is due to ERa receptor activation of the neurons from the arcuate nucleus (ARC) region of the hypothalamus (Uenoyama et al. 2021).
Developmental exposure to estrogenic compounds has been suggested to disrupt signalling in the hypothalamus–pituitary–gonadal (HPG) axis via impaired response by anteroventral periventricular nucleus (AVPV) neurons in releasing kisspeptin (Bateman and Patisaul 2008; Homma et al. 2009; Navarro et al. 2009; Patisaul et al. 2009; Ichimura et al. 2015a; Ichimura et al. 2015b; Ichimura et al. 2016).
Given the complexity of regulation of kisspeptin production by the hypothalamus, it may not be possible to conclusively state no influence of negative feedback from ARC neurons, although there may be no statistically significant response in ARC neurons and statistically significant response in AVPV neurons (e.g. Ichimura et al. 2015a; Ichimura et al. 2015b).

Evidence collection:
This Key Event Relationship was part of an Environmental Protection Agency effort to develop AOPs that establish scientifically supported causal linkages between alternative endpoints measured using new approach methodologies (NAMs) and guideline apical endpoints measured in Tier 1 and Tier 2 test guidelines (U.S. EPA, 2025) employed by the Endocrine Disruptor Screening Program (EDSP). A series of key events that represent significant, measurable, milestones connecting molecular initiation to apical endpoints indicative of adversity were identified based on scientific review articles and empirical studies. Additionally, scientific evidence supporting the causal relationships between each pair of key events was assembled and evaluated. The present effort focused primarily on empirical studies with laboratory rodents and other mammals.
Empirical studies are focused on increased activation of estrogen receptor alpha and resulting decreased release of kisspeptin from anteroventral periventricular nucleus (AVPV) neurons, in support of development of AOP 609.
Authors of KER 3646 did a further evaluation of published peer-reviewed literature to provide additional evidence in support of the key event relationship. The literature used to support this KER began with the test guidelines and followed to primary, secondary, and/or tertiary works concerning the relevant underlying biology. In addition, search engines were used to target journal articles with terms ‘estrogen receptor alpha’ and ‘kisspeptin.’

Biological plausibility:
Increased activation of estrogen receptor alpha and resulting decreased release of kisspeptin from anteroventral periventricular nucleus (AVPV) neurons have been studied in laboratory mammals by toxicants known to increase estrogen receptor activation (Feng et al. 2015; Cao et al. 2018; Wang et al. 2018). Studies involving dosing of laboratory mammals with various forms of estrogen (e.g. estradiol benzoate, ethylenestradiol, 17beta-estradiol) are supportive of the mechanism of neonatal exposure to estrogen compounds causing a subsequent decrease in release of kisspeptin from anteroventral periventricular nucleus (AVPV) neurons (Bateman and Patisaul 2008; Homma et al. 2009; Navarro et al. 2009; Patisaul et al. 2009; Ichimura et al. 2015a; Ichimura et al. 2015b). Increased activation of estrogen receptor alpha, or estrogenicity, is generally studied in mammalian cell lines in vitro (U.S. EPA, 2022) and rarely confirmed in laboratory mammal studies in vivo. Gene knock-out studies have been useful in essentiality of ERa and kisspeptin genes in the hypothalamus- pituitary-gonadal (HPG) axis, with subsequent hormone addition restoring normal function (d'Anglemont de Tassigny et al. 2007; Clarkson et al. 2008; Dubois et al. 2015).

Empirical evidence:
Evidence for activation of estrogen receptor alpha by a toxicant is established in mammalian cell lines in vitro through screening for estrogenicity (Escande et al. 2006; Shanle and Xu 2011; Huang et al. 2014). TOXCAST assays for ER agonism are useful resources for screening for estrogenicity (e.g. 17alpha-Estradiol (moderate); 17alpha-Ethinylestradiol (strong); 17beta-Estradiol (strong); Bisphenol A (weak); Genistein (weak); Estrone (moderate); US EPA 2022). In vivo laboratory mammal studies measure decreased kisspeptin mRNA and/or immunoreactive kisspeptin neurons, with the observed effect attributed to the inferred mechanism of estrogen receptor activation from a compound determined to be an estrogen receptor alpha agonist from in vitro estrogenicity results (Feng et al. 2015; Cao et al. 2018; Wang et al. 2018). Studies of laboratory mammals exposed to various forms of estrogen show a subsequent decreased release of kisspeptin from anteroventral periventricular nucleus (AVPV) neurons (Bateman and Patisaul 2008; Homma et al. 2009; Navarro et al. 2009; Patisaul et al. 2009; Ichimura et al. 2015a; Ichimura et al. 2015b).

Uncertainties and inconsistencies:
Activation of estrogen receptor alpha can lead to either increase or decrease of AVPV kisspeptin release depending on the stressor. Broadly, neonatal developmental stressor exposure can disrupt the Hypothalamic-Pituitary-Gonadal axis, decreasing AVPV kisspeptin release and subsequently decreasing hormone levels (Bateman and Patisaul 2008; Homma et al. 2009; Navarro et al. 2009; Patisaul et al. 2009; Ichimura et al. 2015a; Ichimura et al. 2015b), dampening response to hormones. Alternatively, stressor exposure can lead to increased AVPV kisspeptin release and subsequent increased hormone levels (Adachi et al. 2007; Clarkson et al. 2008; Tomikawa et al. 2012; Wang et al. 2014), accelerating the response to hormones in the expected direction from estrogen receptor alpha activation to increased AVPV kisspeptin release.

Feedback loops:
Positive feedback for kisspeptin hormone production is due to increased levels of ligand binding to Estrogen Receptor Alpha (ERa) receptors in neurons from the anteroventral periventricular nucleus (AVPV) region of the hypothalamus, while negative feedback for kisspeptin hormone production is due to ERa receptor activation of the neurons from the arcuate nucleus (ARC) region of the hypothalamus (Uenoyama et al. 2021).

Taxonomic applicability:
Life Stage: Applies to adult, reproductively mature and juveniles.
Sex: Applies to both males and females.
Taxonomic: Primarily studied in humans and laboratory rodents. Plausible for most mammals due to conserved role of kisspeptin in hormone pathways involved in the hypothalamus-pituitary-gonadal axis processes. For vertebrates, kisspeptin and kisspeptin receptors are absent from bird species; present in mammals and fish (Sivalingam et al. 2022).

References:
Adachi S, Yamada S, Takatsu Y, Matsui H, Kinoshita M, Takase K, Sugiura H, Ohtaki T, Matsumoto H, Uenoyama Y, Tsukamura H, Inoue K, Maeda K. 2007. Involvement of anteroventral periventricular metastin/kisspeptin neurons in estrogen positive feedback action on luteinizing hormone release in female rats. Journal of Reproduction and Development 53(2): 367-378.
Bateman HL, Patisaul HB. 2008. Disrupted female reproductive physiology following neonatal exposure to phytoestrogens or estrogen specific ligands is associated with decreased GnRH activation and kisspeptin fiber density in the hypothalamus. Neurotoxicology 29(6): 988-997.
Cao XY, Hua X, Xiong JW, Zhu WT, Zhang J, Chen L. 2018. Impact of Triclosan on Female Reproduction through Reducing Thyroid Hormones to Suppress Hypothalamic Kisspeptin Neurons in Mice. Frontiers in Molecular Neuroscience 11(6).
Clarkson J, d'Anglemont de Tassigny X, Moreno AS, Colledge WH, Herbison AE. 2008. Kisspeptin-GPR54 signaling is essential for preovulatory gonadotropin-releasing hormone neuron activation and the luteinizing hormone surge. The Journal of Neuroscience 2008 28(35): 8691-8697.
d'Anglemont de Tassigny X, Fagg LA, Dixon JP, Day K, Leitch HG, Hendrick AG, Zahn D, Franceschini I, Caraty A, Carlton MB, Aparicio SA, Colledge WH. 2007. Hypogonadotropic hypogonadism in mice lacking a functional Kiss1 gene. Proceedings of the National Academy of Science 104(25): 10714-10719.
Dubois SL, Acosta-Martínez M, DeJoseph MR, Wolfe A, Radovick S, Boehm U, Urban JH, Levine JE. 2015. Positive, but not negative feedback actions of estradiol in adult female mice require estrogen receptor α in kisspeptin neurons. Endocrinology 156(3): 1111-1120.
Escande A, Pillon A, Servant N, Cravedi JP, Larrea F, Muhn P, Nicolas JC, Cavailles V, Balaguer P. 2006. Evaluation of ligand selectivity using reporter cell lines stably expressing estrogen receptor alpha or beta. Biochemical Pharmacology 71(10): 1459-1469.
Feng X, Wang X, Cao X, Xia Y, Zhou R, Chen L. 2015. Chronic Exposure of Female Mice to an Environmental Level of Perfluorooctane Sulfonate Suppresses Estrogen Synthesis Through Reduced Histone H3K14 Acetylation of the StAR Promoter Leading to Deficits in Follicular Development and Ovulation. Toxicological Sciences 148(2): 368-379.
Homma T, Sakakibara M, Yamada S, Kinoshita M, Iwata K, Tomikawa J, Kanazawa T, Matsui H, Takatsu Y, Ohtaki T, Matsumoto H, Uenoyama Y, Maeda K, Tsukamura H. 2009. Significance of neonatal testicular sex steroids to defeminize anteroventral periventricular kisspeptin neurons and the GnRH/LH surge system in male rats. Biology of Reproduction 81(6): 1216-25.
Huang R, Sakamuru S, Martin MT, Reif DM, Judson RS, Houck KA, Casey W, Hsieh JH, Shockley KR, Ceger P, Fostel J, Witt KL, Tong W, Rotroff DM, Zhao T, Shinn P, Simeonov A, Dix DJ, Austin CP, Kavlock RJ, Tice RR, Xia M. 2014. Profiling of the Tox21 10K compound library for agonists and antagonists of the estrogen receptor alpha signaling pathway. Scientific Reports 4: 5664.
Ichimura R, Takahashi M, Morikawa T, Inoue K, Maeda J, Usuda K, Yokosuka M, Watanabe G, Yoshida M. 2015a. Prior attenuation of KiSS1/GPR54 signaling in the anteroventral periventricular nucleus is a trigger for the delayed effect induced by neonatal exposure to 17alpha-ethynylestradiol in female rats. Reproductive Toxicology 51: 145-156.
Ichimura R, Takahashi M, Morikawa T, Inoue K, Kuwata K, Usuda K, Yokosuka M, Watanabe G, Yoshida M. 2015b. The Critical Hormone-Sensitive Window for the Development of Delayed Effects Extends to 10 Days after Birth in Female Rats Postnatally Exposed to 17alpha-Ethynylestradiol. Biology of Reproduction 93(2): 32.
Ichimura R, Takahashi M, Morikawa T, Inoue K, Kuwata K, Usuda K, Yokosuka M, Watanabe G, Yoshida M. 2016. Neonatal exposure to SERMs disrupts neuroendocrine development and postnatal reproductive function through alteration of hypothalamic kisspeptin neurons in female rats. Neurotoxicology 56: 64-75.
Navarro VM, Sánchez-Garrido MA, Castellano JM, Roa J, García-Galiano D, Pineda R, Aguilar E, Pinilla L, Tena-Sempere M. 2009. Persistent impairment of hypothalamic KiSS-1 system after exposures to estrogenic compounds at critical periods of brain sex differentiation. Endocrinology. 150(5): 2359-2367.
Patisaul HB, Todd KL, Mickens JA, Adewale HB. 2009. Impact of neonatal exposure to the ERalpha agonist PPT, bisphenol-A or phytoestrogens on hypothalamic kisspeptin fiber density in male and female rats. Neurotoxicology. 30(3): 350-357.
Shanle EK, Xu W. 2011. Endocrine disrupting chemicals targeting estrogen receptor signaling: identification and mechanisms of action. Chemical Results in Toxicology 24(1): 6-19.
Sivalingam M, Ogawa S, Trudeau VL, Parhar IS. 2022. Conserved functions of hypothalamic kisspeptin in vertebrates. General and Comparative Endocrinology 317: 113973.
Tomikawa J, Uenoyama Y, Ozawa M, Fukanuma T, Takase K, Goto T, Abe H, Ieda N, Minabe S, Deura C, Inoue N, Sanbo M, Tomita K, Hirabayashi M, Tanaka S, Imamura T, Okamura H, Maeda K, Tsukamura H. 2012. Epigenetic regulation of Kiss1 gene expression mediating estrogen-positive feedback action in the mouse brain. Proceedings of the National Academy of Science 109(20): E1294-E1301.
Uenoyama, Y., Inoue, N., Nakamura, S., and Tsukamura, H. 2021. Kisspeptin Neurons and Estrogen–Estrogen Receptor α Signaling: Unraveling the Mystery of Steroid Feedback System Regulating Mammalian Reproduction. International Journal of Molecular Sciences 22(17): 9229.
U.S. Environmental Protection Agency. 2025. EDSP Test Guidelines and Guidance Document. https://www.epa.gov/test-guidelines-pesticides-and-toxic-substances/edsp-test-guidelines-and-guidance-document (retrieved 25 July 2025).
U.S. Environmental Protection Agency. 2022. Summary of the Performance Metrics for the Androgen Receptor (AR) and Estrogen Receptor (ER) Pathway Models and Associated Individual In Vitro Assays. https://clowder.edap-cluster.com/files/62155499e4b039b22c7a7869?dataset=61147fefe4b0856fdc65639b&space=&folder=62155194e4b039b22c7a7830
(retrieved 24 December 2025).
Wang X, Bai Y, Tang C, Cao X, Chang F, Chen L. 2018. Impact of Perfluorooctane Sulfonate on Reproductive Ability of Female Mice through Suppression of Estrogen Receptor α-Activated Kisspeptin Neurons. Toxicological Sciences 165(2): 475-486.
Italics indicate edits from John Frisch October 2025. A full list of updates can be found in the Change Log on the View History page.